Thermodynamics of the reactions of (R)-2-hydroxyglutarate dehydrogenase (EC 1.1.1.-), NIST TECRDB

(R)-2-hydroxyglutarate(aq) + NAD(aq) = 2-oxoglutarate(aq) + NADH(aq)
  Buckel W.; Miller S.; Eur. J. Biochem.; 164 565 (1987). Method: spectrophotometry. Buffer: (Tris + HCl) and phosphate + Tris + HCl.
  - K' 1.83E-05, T 298.15 K, pH 7, rating A
  - K' 1.47E-05, T 298.15 K, pH 7, rating A
D-sorbitol 6-phosphate(aq) + NADP(aq) = D-glucose 6-phosphate(aq) + NADPH(aq)
  Hirai M.; Plant Physiol.; 67 221 (1981). Buffer: Tris (0.05 mol dm-3) + HCl.
  - K' 0.234, T 303.15 K, pH 8.66, rating C